MARK3 (Homo sapiens): relations recorded in Comparative Toxicogenomics Database
Gene-to-gene relations here were derived automatically, often by joining two papers through a shared chemical. They need not mean that one gene acts on the other.

MARK3 has its state changed by ABCB1 [PMID 25728017, 28903495]; ALAD [PMID 16341691, 19515364, 20510440, 28903495, 30025905, 30081045]; ALDH2 [PMID 28212632, 28903495]; AQP7 [PMID 11972053, 32406909]; AQP9 [PMID 11972053, 19341753, 32406909]; AS3MT [PMID 28537708, 32406909]; BACH1 [PMID 28903495, 36096218]; CTSL [PMID 23968587, 32406909]; GCLM [PMID 25728017, 28903495]; GSTO1 [PMID 16930657, 32406909]; GSTT1 [PMID 25728017, 28903495]; HECTD4 [PMID 28212632, 28903495]; MT2A [PMID 22005883, 28903495]; MYL2 [PMID 28212632, 28903495]; PNP [PMID 12928150, 19248796, 32406909]; SLC11A2 [PMID 25483413, 28903495]; SLC4A7 [PMID 17687451, 28903495]; SLCO1B1 [PMID 16479312, 32406909]; STIM1 [PMID 24953315, 28903495]; TRPC1 [PMID 24953315, 28903495]; VDR [PMID 19515364, 20692022, 23433214, 28903495].
MARK3 is affected by 17beta-estradiol [PMID 22574217]; 2-methylcholine [PMID 21179406]; 4,4'-sulfonyldiphenol [PMID 31601247]; 4-hydroxynon-2-enal [PMID 12419474]; FR900359 [PMID 37730182]; N(alpha)-methyl-L-tryptophan [PMID 31054353]; Silver [PMID 26014281]; Zinc deficiency [PMID 18593933]; acrolein [PMID 32699268]; alpha-pinene [PMID 32699268]; arsenite(3-) [PMID 32406909]; benzo[a]pyrene [PMID 27901495]; benzo[a]pyrene diol epoxide I [PMID 19150397]; bisphenol A [PMID 25181051, 30816183, 33670352]; caffeine [PMID 35688186]; copper(II) sulfate [PMID 19549813]; coumarin [PMID 35688186]; cyclosporin A [PMID 20106945]; dibutyl phthalate [PMID 30218697]; doxorubicin [PMID 29803840]; fulvestrant [PMID 31601247]; hydralazine [PMID 17183730]; lead(0) [PMID 28903495]; ozone [PMID 32699268]; phorbol 13-acetate 12-myristate [PMID 30218697].
MARK3 is affected by sodium arsenite [PMID 12760830, 29319823]; tert-butyl hydroperoxide [PMID 12419474]; urethane [PMID 28818685]; valproic acid [PMID 17183730]; volatile organic compound [PMID 32699268].
MARK3 is in a complex with G3BP1.